Curated chemical-gene interactions, Comparative Toxicogenomics Database
Organism: Rattus norvegicus

The compound results in decreased activity of protein:
- Mgst1 (PMID 9890956)

Compound: Leukotriene A4 (MeSH D017572)
